guanosine nucleotides degradation III

Organisms with evidence: Drosophila melanogaster, Escherichia coli K-12 substr. MG1655, Homo sapiens, Mus musculus
Source: MetaCyc

Reactions in order:
1. GMP + H2O => guanosine + phosphate (EC 3.1.3.5; RXN-7609)
   enzyme: 5'-GMP-nucleotidase, gene not recorded (protein 5'-nucleotidase); activated by Mg2+, Cu2+; inhibited by Cd2+, Pb2+, phosphate, cyclic-GMP (competitive), cyclic-AMP (competitive), adenosine (noncompetitive)
   enzyme: guanosine-5'-phosphate phosphohydrolase [Escherichia coli], encoded by yrfG (b3399); cofactors: Mg2+; located in cytosol
   enzyme: GMP 5'-nucleotidase [Homo sapiens], encoded by NT5C2 (P49902)
   enzyme: 5'-GMP-nucleotidase [Saccharomyces cerevisiae], encoded by PHM8 (YER037W)
2. guanosine + phosphate <=> guanine + α-D-ribose-1-phosphate (EC 2.4.2.15, 2.4.2.1; RXN0-5199)
   enzyme: guanosine phosphorylase [Thermococcus kodakarensis], encoded by TK1482
   enzyme: guanosine phosphorylase [Escherichia coli], encoded by ppnP (b0391), xapA (b2407), deoD (b4384); located in cytosol
   enzyme: guanosine phosphorylase [Homo sapiens], encoded by PNP (P00491)
3. H+ + H2O + guanine => ammonium + xanthine (EC 3.5.4.3; GUANINE-DEAMINASE-RXN)
   enzyme: guanine deaminase [Escherichia coli], encoded by guaD (b2883); cofactors: Zn2+; inhibited by o-phenanthroline; located in cytosol
   enzyme: guanine deaminase, gene not recorded
   enzyme: guanine deaminase [Drosophila melanogaster], encoded by DhpD (CG18143); inhibited by guanosine, adenine, lumazine, allopurinol, fluoride, p-chloromercuribenzoate, adenosine
   enzyme: guanine deaminase [Homo sapiens], encoded by GDA (Q9Y2T3); cofactors: Zn2+; activated by Mn2+; inhibited by 5-amino-4-imidazolecarboxyamide (competitive), p-hydroxymercuribenzoate (noncompetitive)
   enzyme: guanine deaminase, gene not recorded; inhibited by Zn2+
4. xanthine + NAD+ + H2O <=> urate + NADH + H+ (EC 1.17.1.4; RXN0-901)
   enzyme: xanthine dehydrogenase [Arabidopsis thaliana], encoded by XDH1 (At4g34890); inhibited by potassium cyanide, allopurinol, p-hydroxymercuribenzoate
   enzyme: xanthine dehydrogenase [Homo sapiens], encoded by XDH (P47989), XDH
   enzyme: xanthine:NAD+ oxidoreductase, gene not recorded (protein xanthine dehydrogenase subunit); cofactors: Se0, FAD, MoO2-molybdopterin cofactor, Fe3+
   enzyme: xanthine dehydrogenase [Rattus norvegicus], encoded by Xdh (P22985); cofactors: a [2Fe-2S] iron-sulfur cluster, MoO2-molybdopterin cofactor, FAD
   enzyme: xanthine dehydrogenase, gene not recorded; cofactors: FMN, Mo2+
   enzyme: xanthine dehydrogenase [Mus musculus], encoded by Xdh (Q00519)
   enzyme: xanthine dehydrogenase, gene not recorded (protein xanthine dehydrogenase α subunit + xanthine dehydrogenase β subunit + xanthine dehydrogenase γ subunit); cofactors: Se0, FAD, an iron-sulfur cluster, MoO2-molybdopterin cofactor; inhibited by hydrogen cyanide
   enzyme: xanthine dehydrogenase, gene not recorded
   enzyme: xanthine:NAD+ oxidoreductase [Escherichia coli], encoded by xdhA (b2866) + xdhB (b2867) + xdhC (b2868); cofactors: cytidylyl molybdenum cofactor

Genes (17): yrfG, NT5C2, PHM8, TK1482, ppnP, xapA, PNP, deoD, guaD, DhpD, GDA, XDH1, XDH, Xdh, xdhA, xdhB, xdhC

Identifier: PWY-6608
Pathway class: Guanosine Nucleotide Degradation
Part of: purine nucleotides degradation II (aerobic)
Expected taxonomic range: Bacteria; Metazoa
References: PMID 14726515, 14725335, 12509998

Summary:
General Background

The distinction between nucleoside degradation and salvage is not always straight forward. A general rule is that degradation pathways start with the nucleotide forms and convert them to simpler forms, eventually leading to complete mineralization, while salvage pathways start with either the nucleoside or the free base form, and convert those to the nucleotide forms.

Nucleotide recycling is achieved by a combination of both types - a nucleotide is partially degraded via a degradation pathway, but the products are shuttled into a salvage pathway rather then towrds complete mineralization.

About This Pathway

This pathway of guanosine nucleotides degradation begins with the conversion of GMP to guanosine, which is then converted to the free base guanine by the enzyme purine nucleoside phosphorylase (EC 2.4.2.1). Guanine is converted to urate via xanthine by the enzymes guanine deaminase and xanthine oxidase [PMID 14726515].

This pathway is very similar to a pathway that occurs in plants and fungi (guanosine nucleotides degradation II). However, in this pathway guanosine is converted to guanine by the enzyme purine nucleoside phosphorylase (EC 2.4.2.1) while in plants this conversion is catalyzed by the enzyme guanosine deaminase (EC 3.5.4.15) [PMID 14725335].
